MNXR113173: D-glycero-alpha-D-manno-heptose 7-phosphate aldose-ketose-isomerase

Reaction: D-glycero-alpha-D-manno-heptose 7-phosphate (MNXM4551) = D-sedoheptulose 7-phosphate (MNXM733314)
Mass and charge balanced.
EC numbers: 5.3.1.28 (D-sedoheptulose-7-phosphate isomerase)

The same reaction in each source database:
- KEGG R09769 (D-glycero-alpha-D-manno-heptose 7-phosphate aldose-ketose-isomerase): Sedoheptulose 7-phosphate <=> D-glycero-alpha-D-manno-Heptose 7-phosphate
- ModelSEED rxn16611 (D-glycero-alpha-D-manno-heptose 7-phosphate aldose-ketose-isomerase; R09769): Sedoheptulose7-phosphate = D-glycero-alpha-D-manno-Heptose 7-phosphate
